purine-nucleoside phosphorylase
KEGG ortholog K03784
Symbol: deoD
EC: 2.4.2.1

[Reactions catalysed]
- Adenosine + Orthophosphate <=> Adenine + alpha-D-Ribose 1-phosphate (R01561)
- Inosine + Orthophosphate <=> Hypoxanthine + alpha-D-Ribose 1-phosphate (R01863)
- Deoxyguanosine + Orthophosphate <=> Guanine + 2-Deoxy-D-ribose 1-phosphate (R01969)
- Guanosine + Orthophosphate <=> Guanine + alpha-D-Ribose 1-phosphate (R02147)
- Nicotinamide-beta-riboside + Orthophosphate <=> Nicotinamide + alpha-D-Ribose 1-phosphate (R02294)
- Nicotinate D-ribonucleoside + Orthophosphate <=> Nicotinate + alpha-D-Ribose 1-phosphate + H+ (R02295)
- Xanthosine + Orthophosphate <=> Xanthine + alpha-D-Ribose 1-phosphate (R02297)
- Deoxyadenosine + Orthophosphate <=> Adenine + 2-Deoxy-D-ribose 1-phosphate (R02557)
- Deoxyinosine + Orthophosphate <=> Hypoxanthine + 2-Deoxy-D-ribose 1-phosphate (R02748)
- N-D-Ribosylpurine + Orthophosphate <=> Purine + alpha-D-Ribose 1-phosphate (R08368)
- Purine deoxyribonucleoside + Orthophosphate <=> Purine + 2-Deoxy-D-ribose 1-phosphate (R10244)
- Deoxyuridine + Orthophosphate <=> Uracil + 2-Deoxy-D-ribose 1-phosphate (R02484)

[Pathways]
- Purine metabolism (map00230)
- Nicotinate and nicotinamide metabolism (map00760)
- Metabolic pathways (map01100)
- Biosynthesis of secondary metabolites (map01110)
- Nucleotide metabolism (map01232)

[Modules]
- Adenine ribonucleotide degradation, AMP => Urate (M00958)
- Guanine ribonucleotide degradation, GMP => Urate (M00959)

[Functional classification]
- Enzymes > 2. Transferases > 2.4  Glycosyltransferases > 2.4.2  Pentosyltransferases > 2.4.2.1  purine-nucleoside phosphorylase

[Genes in model organisms]
- Escherichia coli K-12 MG1655: deoD
- Bacillus subtilis subsp. subtilis 168: deoD

[Cross-references]
- COG: COG0813
- GO: 0004731

[References]
- Hershfield MS et al. Use of site-directed mutagenesis to enhance the epitope-shielding effect of covalent modification of proteins with polyethylene glycol. Proc Natl Acad Sci U S A 88:7185-9 (1991) PMID:1714590
- Koellner G et al. Open and closed conformation of the E. coli purine nucleoside phosphorylase active center and implications for the catalytic mechanism. J Mol Biol 315:351-71 (2002) doi:10.1006/jmbi.2001.5211
